GFRA3
Organism: Homo sapiens
Identifier: O60609
Protein name: GDNF family receptor alpha-3

Regulation collected from pathway and interaction resources:
- ARTN (Artemin) activates GFRA3 [CellTalkDB, DIP, Fantom5, HINT, HPMR, HPRD, IntAct, Lit-BM-17, Ramilowski2015, Reactome, SIGNOR, STRING, UniProt, Wang, connectomeDB2020, iTALK; PMID 98837239883723, 9883723, 11544105, 16765900, 31535977]
- RET (Proto-oncogene tyrosine-protein kinase receptor Ret) acts on GFRA3 [Cellinker, HINT; PMID 9883723, 31535977]
- GDNF (Glial cell line-derived neurotrophic factor) acts on GFRA3 [CellTalkDB, Reactome; PMID 32196115]
- NRTN (Neurturin) acts on GFRA3 [CellTalkDB, Reactome; PMID 32196115]
- PSPN (Persephin) acts on GFRA3 [CellTalkDB, Reactome; PMID 32196115]
- hsa-miR-34a targets the mRNA of GFRA3 [miRTarBase; PMID 28356515]

Intercellular roles and location: adhesion, cell adhesion, cell surface, extracellular, intracellular, plasma membrane, receptor, transmembrane, transmembrane predicted